6-Hydroxypseudooxynicotine (cpd00952) in ModelSEED biochemistry

formula C10H15N2O2, charge 1, mass 195.0; SMILES C[NH2+]CCCC(=O)c1ccc(=O)[nH]c1; InChIKey UMLOUOBDBGOHHR-UHFFFAOYSA-O

Synonyms: (3-methylamino-propyl)-(6-hydroxy-pyridyl-(3))-ketone; 1-(6-Hydroxypyridin-3-yl)-4-(methylamino)butan-1-one; 1-(6-hydroxypyrid-3-yl)-4-(methylamino)butan-1-one; 1-(6-hydroxypyridin-3-yl)-4-(methylamino)butan-1-one; 4-(6-hydroxypyridin-3-yl)-N-methyl-4-oxobutan-1-aminium; 6-hydroxy-pseudo-oxynicotine

KEGG C01297; MetaCyc CPD-107; ChEBI 58682

Formed in:
- H2O + O2 + (S)-6-Hydroxynicotine => H2O2 + 6-Hydroxypseudooxynicotine (rxn02292, EC 1.5.3.5)
- H2O + O2 + (R)-6-Hydroxynicotine => H2O2 + 6-Hydroxypseudooxynicotine (rxn04956, EC 1.5.3.6)
- H2O + H+ + 6-hydroxy-N-methylmyosmine => 6-Hydroxypseudooxynicotine (rxn43559)
Consumed in:
- O2 + 2 6-Hydroxypseudooxynicotine => 2 2,6-Dihydroxypseudooxynicotine (rxn07345, EC 1.14.18.-)
- 2 H2O + 6-Hydroxypseudooxynicotine => 5 H+ + Methanamine + 6-Hydroxy-3-succinoylpyridine (rxn16313)
- H2O + 6-Hydroxypseudooxynicotine + Acceptor <=> 2,6-Dihydroxypseudooxynicotine + Donor-H2 (rxn20670, EC 1.5.99.-, 1.5.99.14)
- H2O + 6-Hydroxypseudooxynicotine + A <=> AH2 + 2,6-Dihydroxypseudooxynicotine (rxn39814, EC 1.5.99.14)
- H2O + O2 + 6-Hydroxypseudooxynicotine => H2O2 + Methanamine + 4-(6-hydroxy-pyridin-3-yl)-4-oxobutanal (rxn41818, EC 1.4.3.M1)
- H2O + 6-Hydroxypseudooxynicotine + Sulfur-Acceptors <=> 2 H+ + 2,6-Dihydroxypseudooxynicotine + Donor-H2 (rxn50270)
- H2O + 6-Hydroxypseudooxynicotine + ETF-Oxidized <=> Methanamine + ETF-Reduced + 4-(6-hydroxy-pyridin-3-yl)-4-oxobutanal (rxn57178)